Caption: Glycolytic remodeling and redox imbalance in quiescent versus aged or inflamed ECs. Quiescent ECs under laminar shear stress exhibit controlled glycolysis, low reactive oxygen species (ROS) levels, and balanced nicotinamide adenine dinucleotide phosphate (NADPH) production via the pentose phosphate pathway (PPP). In contrast, aged or inflamed ECs shift toward enhanced glycolysis and hexosamine biosynthesis pathway (HBP) activity, leading to ROS accumulation, glutathione (GSH) depletion, and impaired nitric oxide (NO) signaling. Pathways shown with a dashed line in the figure have minimal activity in healthy ECs. GLUT glucose transporter, HK hexokinase, 3DG 3-deoxyglucosone, PPP pentose phosphate pathway, G6PD glucose-6-phosphate dehydrogenase, eNOS endothelial nitric oxide synthase, GSH glutathione, GSSG glutathione disulfide (oxidative GSH), HBP hexosamine biosynthesis pathway, GFAT1 glutamine fructose-6-phosphate amidotransferase, UDP-GlciNAc uridine diphosphate N-acetylglucosamine, PFK phosphofructokinase, PFKFB3 6-phosphofructo-2-kinase/fructose-2,6-bisphosphatase 3, ROS reactive oxygen species
Paper: Impacts of aging and fluid shear stress on vascular endothelial metabolism and atherosclerosis development. Wei-Li Wang, et al. J Biomed Sci. 2025;32(NA). PMC12403445, F2
Pathway figure: Glycolytic remodeling and redox imbalance in quiescent versus aged or inflamed ECs
